Compound: Guvacine
KEGG compound C10149

Properties
  Formula: C6H9NO2
  Exact mass: 127.0633
  Mol weight: 127.14

Classification
  Phytochemical compounds > Alkaloids > Alkaloids derived from nicotinic acid > Pyridine alkaloids

Cross-references
  CAS: 498-96-4
  PubChem: 12335
  KNApSAcK: C00002043
  NIKKAJI: J11.591F
